Reaction: H2O + D-Gulono-1,4-lactone <-> Unknown (SABIO-RK)

Rattus norvegicus: gluconolactonase (EC 3.1.1.17). Source: Aldono- and uronolactonases of animal tissues (PMID 13587494).
  D-Gulono-1,4-lactone + H2O => Unknown; tissue liver; pH 7.55, 25 °C; Km(D-Gulono-1,4-lactone) 0.0165 M, concentration(D-Gulono-1,4-lactone) 0 to 0.08 M